VIPAS39 (Homo sapiens): relations recorded in Comparative Toxicogenomics Database
Pathway Commons computed the links between genes from records about chemicals. Many just mean that two genes share a chemical or a treatment in the cited papers.

VIPAS39 has its expression controlled by INS [PMID 28628672].
VIPAS39 is affected by 3-isobutyl-1-methyl-7H-xanthine [PMID 28628672]; FR900359 [PMID 37730182]; Vitamin E [PMID 19244175]; aflatoxin B1 [PMID 27153756]; benzo[a]pyrene [PMID 27901495]; bisphenol F [PMID 28628672]; cisplatin [PMID 27392435]; cyclosporin A [PMID 20106945]; dexamethasone [PMID 28628672]; doxorubicin [PMID 29803840]; ethyl methanesulfonate [PMID 23649840]; indometacin [PMID 28628672]; ivermectin [PMID 32959892]; methyl methanesulfonate [PMID 23649840]; methylmercury chloride [PMID 23458150, 28001369].